Organism: Homo sapiens
Source: CORUM
Cell line: CHO cotransfected cells
Purification: experimental knowledge based
Reference: PMID 19219384

Subunits (2):
- KCNB1 (potassium voltage-gated channel subfamily B member 1): Potassium voltage-gated channel subfamily B member 1
- KCNE1 (potassium voltage-gated channel subfamily E regulatory subunit 1): Potassium voltage-gated channel subfamily E member 1

Complex: KCNB1-KCNE1 complex
Kv2.1 is a voltage-gated potassium (Kv) channel alpha-subunit expressed in mammalian heart and brain. MinK-related peptides (MiRPs), encoded by KCNE genes, are single-transmembrane domain ancillary subunits that form complexes with Kv channel alpha-subunits to modify their function. Human MinK slowed Kv2.1 activation 25%, while human MiRP1 slowed Kv2.1 activation and deactivation twofold. Inherited mutations in human MinK and MiRP1, previously associated with LQTS, were also evaluated. D76N-MinK and S74L-MinK reduced Kv2.1 current density (threefold and 40%, respectively) and slowed deactivation (60% and 80%, respectively). Compared to wild-type human MiRP1-Kv2.1 complexes, channels formed with M54T- or I57T-MiRP1 showed greatly slowed activation (tenfold and fivefold, respectively).
Synonyms: Kv2.1-MinK complex; Potassium channel complex (KCNB1, KCNE1)
Functions: voltage-gated potassium channel activity; potassium channel activity; voltage-gated potassium channel complex; potassium channel complex; potassium ion transmembrane transport
Disease: Mutations in human MinK (KCNE1) and MiRP1 (KCNE2) are associated with inherited and acquired forms of long QT syndrome (LQTS).
